MNXR156757: EX fuc

Reaction: L-fuculose (MNXM1101253) [side 1] = L-fuculose (MNXM1101253) [side 2]
Mass and charge balanced. Transport between compartments.

The same reaction in each source database:
- BiGG EX_fuc_e (EX fuc): L-fuculose [model boundary] = L-fuculose [extracellular]
- ModelSEED rxn29474 (TRANS-RXNAVI-26433.ce.brachyexp.L-FUCULOSE_L-FUCULOSE): L-Fuculose [outside] = L-Fuculose [inside]
